Reaction: adenosine(1067) in 23S rRNA + S-adenosyl-L-methionine = 2'-O-methyladenosine(1067) in 23S rRNA + S-adenosyl-L-homocysteine
Not balanced or not checked.
Compounds:
- adenosine(1067) in 23S rRNA (MNXM1090109; rheaG:10409)
- S-adenosyl-L-methionine (MNXM1363767; chebi:59789), C15H23N6O5S, charge 1, SMILES C[S+](CC[C@H]([NH3+])C(=O)[O-])C[C@H]1O[C@@H](N2C=NC3=C2N=CN=C3N)[C@H](O)[C@@H]1O
- 2'-O-methyladenosine(1067) in 23S rRNA (MNXM1090110; rheaG:10410)
- S-adenosyl-L-homocysteine (MNXM1102167; chebi:57856), C14H20N6O5S, charge 0, SMILES NC1=NC=NC2=C1N=CN2[C@@H]1O[C@H](CSCC[C@H]([NH3+])C(=O)[O-])[C@@H](O)[C@H]1O

The same reaction in each source database:
- Rhea: adenosine(1067) in 23S rRNA + S-adenosyl-L-methionine = 2'-O-methyladenosine(1067) in 23S rRNA + S-adenosyl-L-homocysteine + H(+)

Names: 23S rRNA (adenosine(1067)-2'-O)-methyltransferase
EC numbers: 2.1.1.230 (23S rRNA (adenosine(1067)-2'-O)-methyltransferase)
Source identifiers: Rhea 43212
MetaNetX MNXR168295
